l1camb (ZFIN:ZDB-GENE-980526-512)
GO-CAM causal activity model. Organism: Danio rerio.

Annotated activities:
- l1camb acts causally upstream of or within axon regeneration [mutant phenotype: PMID 15356195]
- l1camb acts causally upstream of or within nervous system development [mutant phenotype: PMID 30842511]